Data on one enzyme class from the literature (BRENDA)
Reaction: a pyrimidine nucleoside + H2O = D-ribose + a pyrimidine base

Murray, M.G.; Ross, C. Molecular weight estimations of some pyrimidine-metabolizing enzymes from pea cotyledons by gel filtration (1971), Phytochemistry, 10, 2645-2648.
Organisms: Pisum sativum
Natural substrates and products: N-D-ribosylpyrimidine -> pyrimidine + D-ribose
Substrates and products: N-D-ribosylpyrimidine + H2O -> pyrimidine + D-ribose; uridine + H2O -> uracil + D-ribose
Source tissue: cotyledon
Molecular weight: 62000 Da (gel filtraton)

Allam, A.M.; Hassan, M.M.; Ghanem, B.S.; Elzainy, T.A. Nature of enzymes that catalyze the cleavage of the N-glycosidic bond of pyrimidine ribonucleosides in some filamentous fungi (1987), Biochem. Syst. Ecol., 15, 515-517.
Organisms: Penicillium chrysogenum
Natural substrates and products: N-D-ribosylpyrimidine -> pyrimidine + D-ribose
Substrates and products: cytidine + H2O -> cytosine + D-ribose; not: deoxyribothymidine; N-D-ribosylpyrimidine + H2O -> pyrimidine + D-ribose; uridine + H2O -> uracil + D-ribose
pH optimum: 6.2 (substrate: cytidine and uridine)
Temperature optimum: 40 °C (substrate: cytidine and uridine)
Thermal stability: 50 °C (for 90 min, 10% of activity remains)

Krenitsky, T.A.; Koszalka, G.W.; Tuttle, J.V.; Adamczyk, D.L.; Elion, G.B.; Marr, J.J. Purine salvage enzymes in man and Leishmania donovani (1980), Adv. Exp. Med. Biol., 122, 51-56.
Organisms: Leishmania donovani
Natural substrates and products: N-D-ribosylpyrimidine -> pyrimidine + D-ribose
Substrates and products: cytidine + H2O -> cytosine + D-ribose; inosine + H2O -> hypoxanthine + D-ribose; N-D-ribosylpyrimidine + H2O -> pyrimidine + D-ribose; purine D-ribonucleosides + H2O -> purine + D-ribose (prefers pyrimidines); uridine + H2O -> uracil + D-ribose (cleaves uridine most efficiantly); xanthosine + H2O -> xanthine + D-ribose (second best cleavage)
Source tissue: promastigote

Koszalka, G.W.; Krenitsky, T.A. Nucleosidases from Leishmania donovani. Pyrimidine ribonucleosidase, purine ribonucleosidase, and a novel purine 2-deoxyribonucleosidase (1979), J. Biol. Chem., 254, 8185-8193.
Organisms: Leishmania donovani
Natural substrates and products: N-D-ribosylpyrimidine -> pyrimidine + D-ribose
Substrates and products: 6-mercaptopurine ribonucleoside + H2O -> 6-mercaptopurine + D-ribose; cytidine + H2O -> cytosine + D-ribose; inosine + H2O -> hypoxanthine + D-ribose; not: adenosine and guanosine; N-D-ribosylpyrimidine + H2O -> pyrimidine + D-ribose; purine D-ribonucleosides + H2O -> purine + D-ribose (appreciable substrate activity if a hydroxyl or thio group is present in the 6-position or if a hydroxyl group is present in the 2- and 6-position, preference for oxo versus amino substituents); purine D-ribonucleosides + H2O -> purine + D-ribose (prefers pyrimidines); uridine + H2O -> uracil + D-ribose (cleaves uridine most efficiantly); xanthosine + H2O -> xanthine + D-ribose
Inhibitors (-): 4,6-Dihydroxy-1-beta-D-ribofuranosylpyrazolo-(3,4-d) pyrimidine; 4-Hydroxyl-1-beta-D-ribofuranosylpyrazolo-(3,4-d) pyrimidine; 4-Methylthio-1-beta-D-ribofuranosylpyrazolo-(3,4-d)pyrimidine; 4-Thio-1-beta-D-ribofuranosylpyrazolo-(3,4-d)pyrimidine; adenosine; guanosine; poor inhibitors
KM: 0.33 mM for 6-mercaptopurine ribonucleoside; 0.62 mM for Inosine; 0.78 mM for purine ribonucleoside; 1.06 mM for uridine; 1.11 mM for Xanthosine; 5.5 mM for uridine
Specific activity: 8.5 µmol/min/mg (substrate: uridine)
Source tissue: promastigote
Molecular weight: 180000 Da (gel filtration)
pH optimum: 6.5 (substrate: uridine)
Thermal stability: 55 °C (after 2 min: all of the uridine-cleaving activity and 62% of the inosine-cleaving activity remains)
Storage: 3°C, cell extract heated for 10 min at 55°C before passage through a DEAE-cellulose column, enzyme thus purified loses 5% of activity after 30 days

Terada, M.; Tatibana, M.; Hayaishi, O. Purification and properties of nucleoside hydrolase from Pseudomonas fluorescens (1967), J. Biol. Chem., 242, 5578-5585.
Organisms: Pseudomonas fluorescens
Natural substrates and products: N-D-ribosylpyrimidine -> pyrimidine + D-ribose
Substrates and products: 1-beta-D-ribofuranosylnicotinamide + H2O -> nicotinamide + D-ribose; 1-beta-D-ribofuranosylthymine + H2O -> D-ribose + thymine; 4-amino-5-imidazolecarboxamide ribonucleotide + H2O -> 4-amino-5-imidazolecarboxamide + D-ribose; 5-bromouridine + H2O -> 5-bromouracil + D-ribose; 6-azauridine + H2O -> 6-azauracil + D-ribose (poor substrate); adenosine + H2O -> adenine + D-ribose; cytidine + H2O -> cytosine + D-ribose; guanosine + H2O -> guanine + D-ribose; imidazoleacetic acid ribonucleotide + H2O -> imidazoleacetic acid + D-ribose; inosine + H2O -> hypoxanthine + D-ribose; N-D-ribosylpyrimidine + H2O -> pyrimidine + D-ribose; purine D-ribonucleosides + H2O -> purine + D-ribose (prefers pyrimidines); tubercidin + H2O -> 1-deazaadenine + D-ribose (poor substrate); uridine + H2O -> uracil + D-ribose; xanthosine + H2O -> xanthine + D-ribose
Inhibitors (-): adenosine (at 6.25 mM, competitive inhibitor for uridine hydrolysis); AgCl (at 1 mM: inhibition less than 10%); CaCl2 (at 1 mM, inhibition less than 10%); CdCl2 (at 1 mM: inhibition ranging from 40-95%, at 0.01 mM: inhibition less than 10%); CoCl2 (at 1 mM: inhibition ranging from 40-95%, at 0.01 mM: inhibition less than 10%); CuCl2 (at 1 mM: inhibition less than 10%); cytidine (at 6.25 mM, competitive inhibitor for uridine hydrolysis); EDTA (at 1 mM: inhibits uridine hydrolysis by 50%); FeCl3 (at 1 mM: inhibition ranging from 40-95%, at 0.01 mM: inhibition less than 10%); FeSO4 (at 1 mM: inhibition less than 10%); HgCl2 (at 1 mM: inhibition ranging from 40-95%, at 0.01 mM: inhibition less than 10%); Inosine (at 6.25 mM, competitive inhibitor for uridine hydrolysis); MgCl2 (at 1 mM: inhibition less than 10%); MnSO4 (at 1 mM: inhibition ranging from 40-95%, at 0.01 mM: inhibition less than 10%); NH4Cl (at 1 mM: inhibition less than 10%); ZnCl2 (at 1 mM: inhibition ranging from 40-95%, at 0.01 mM: inhibition less than 10%)
KM: 0.2 mM for Inosine (pH 8.5); 0.5 mM for Inosine; 0.5 mM for adenosine (pH 8.5); 0.6 mM for guanosine; 0.8 mM for uridine; 1 mM for cytidine (pH 8.5); 2.5 mM for 5-Bromouridine; 6.5 mM for Xanthosine; 7.5 mM for 1-beta-D-ribofuranosylthymine
Specific activity: 272 µmol/min/mg (at 37°C)
pH optimum: 6 (substrate: inosine); 6.5 (substrate: guanosine); 7 (substrate: xanthosine); 8 (substrate: 1-beta-D-ribofuranosylthymine); 8.5 (substrate: cytidine, uridine, 5-bromouridine and adenosine)
Thermal stability: 45 °C (for 10 min at pH 7.0-9.2, more than 90% of activity remains); 45 °C (for 10 min at pH 5.0, 50% of activity remains); 60 °C (for 15 min, 60% denaturation); 70 °C (for 5 min at pH 8.0, complete inactivation)
Storage: -15°C, 1-3 mg of protein per ml, stable for 6 months; 4°C, 0.032 mg protein per ml, over 70% of activity remained after 1 month
Purification: partial purification, 300fold

Giabbai, B.; Degano, M. Cloning, purification, crystallization and x-ray analysis of the Escherichia coli pyrimidine nucleoside hydrolase YeiK (2004), Acta Crystallogr. Sect. D, D60, 524-527.
Organisms: Escherichia coli
Substrates and products: enzyme is pyrimidine specific, purine nucleosides are not hydrolysed, 2'-, 3'- and 5'-deoxynucleosides are no substrates
Subunits: tetramer (4 * 36000, SDS-PAGE)
Molecular weight: 36000 Da (4 * 36000, SDS-PAGE); 143000 Da (gel filtration)

Giabbai, B.; Degano, M. Crystal structure to 1.7 ANG of the Escherichia coli pyrimidine nucleoside hydrolase YeiK, a novel candidate for cancer gene therapy (2004), Structure, 12, 739-749.
Organisms: Escherichia coli
Reaction and mechanism: a pyrimidine nucleoside + H2O = D-ribose + a pyrimidine base (mechanism)
Substrates and products: 5-bromouridine + H2O -> 5-bromouracil + D-ribose; 5-fluorouridine + H2O -> 5-fluorouracil + D-ribose; 5-iodouridine + H2O -> 5-iodouracil + D-ribose; 5-methyluridine + H2O -> 5-methyluracil + D-ribose; cytidine + H2O -> cytosine + D-ribose; no substrate: deazouridine; uridine + H2O -> uracil + D-ribose
KM: 0.128 mM for 5-fluorouridine (pH 7.3, 37°C); 0.142 mM for uridine (pH 7.3, 37°C); 0.186 mM for 5-Bromouridine (pH 7.3, 37°C); 0.22 mM for 5-iodouridine (pH 7.3, 37°C); 0.329 mM for 5-methyluridine (pH 7.3, 37°C); 0.345 mM for uridine (pH 7.3, 37°C, H82N mutant); 0.532 mM for cytidine (pH 7.3, 37°C); 1.9 mM for uridine (pH 7.3, 37°C, H239A mutant)
kcat: 4.4 s-1 for uridine (pH 7.3, 37°C, H239A mutant); 4.7 s-1 for uridine (pH 7.3, 37°C); 11.6 s-1 for cytidine (pH 7.3, 37°C); 14.7 s-1 for 5-fluorouridine (pH 7.3, 37°C); 15.5 s-1 for uridine (pH 7.3, 37°C, H82N mutant); 25.5 s-1 for 5-methyluridine (pH 7.3, 37°C); 30.8 s-1 for 5-Bromouridine (pH 7.3, 37°C); 42.7 s-1 for 5-iodouridine (pH 7.3, 37°C)
Variants: H239A (dramatic increase in Km for uridine, unchanged kcat); H82N (small increase in Km, increase in kcat)
Subunits: tetramer (homotetramer, 4 * 33000, SDS-PAGE)
Molecular weight: 33000 Da (homotetramer, 4 * 33000, SDS-PAGE); 137000 Da (calculated from amino acid sequence); 143000 Da (gel filtration)
Crystal structure: hanging drop vapor diffusion method

Giabbai, B.; Degano, M. Cloning, purification, crystallization and X-ray analysis of the Escherichia coli pyrimidine nucleoside hydrolase YeiK (2004), Acta Crystallogr. Sect. D, 60, 524-527.
Organisms: Escherichia coli K-12
Substrates and products: 5-fluorouridine + H2O -> 5-fluorouracil + D-ribose (detagged recombinant enzyme); cytidine + H2O -> cytosine + D-ribose (detagged recombinant enzyme); detagged recombinant enzyme: substrate specificity, no activity with purine nucleosides, and with 2'-, 3'-, and 5'-deoxynucleosides; uridine + H2O -> uracil + D-ribose (detagged recombinant enzyme)
Subunits: structure analysis by dynamic light scattering; tetramer (4 * 36000, detagged recombinant enzyme, SDS-PAGE)
Molecular weight: 36000 Da (4 * 36000, detagged recombinant enzyme, SDS-PAGE); 143000 Da (detagged recombinant enzyme, gel filtration)
Crystal structure: purified detagged recombinant enzyme, hanging drop vapour diffusion method, 10 mg/ml protein in 20 mM HEPES, pH 7.4, 150 mM NaCl, is mixed with precipitant solution, 25°C, equilibration versus reservoir solution containing 100 mM Tris-HCl, pH 8.5, 200 mM NaCl, 25% w/v PEG 3350, cryoprotection by 25% glycerol, X-ray diffraction structure determination and analysis at 1.7 A resolution
Cloning: gene yeiK, subcloning in strain DH5alpha, expression of the His6-tagged enzyme in strain BL21(DE3)
Purification: recombinant His6-tagged enzyme from strain BL21(DE3) by nickel chelate affinity chromatography and gel filtration, the His-tag is cleaved off by thrombin

Muzzolini, L.; Versees, W.; Tornaghi, P.; Van Holsbeke, E.; Steyaert, J.; Degano, M. New insight in to the mechanism of nucleoside hydrolases from crystal structure of the Escherichia coli YbeK protein bound to the reaction product (2006), Biochemistry, 45, 773-782.
Organisms: Escherichia coli K-12
Reaction and mechanism: a pyrimidine nucleoside + H2O = D-ribose + a pyrimidine base (catalytic mechanism, active site structure, conformational transition between open and closed structure, product release mechanism)
Natural substrates and products: the enzyme is required for recycling of nitrogenous bases; N-ribosylpurine + H2O <=> purine + D-ribose; N-ribosylpyrimidine + H2O <=> pyrimidine + D-ribose (preferred substrate)
Substrates and products: 4-nitrophenyl ribopyranoside + H2O -> 4-nitrophenol + D-ribose; adenosine + H2O -> adenine + D-ribose; cytidine + H2O -> cytosine + D-ribose; guanosine + H2O -> guanine + D-ribose; inosine + H2O -> hypoxanthine + D-ribose; uridine + H2O -> uracil + D-ribose
KM: 0.083 mM for uridine (pH 7.0, 35°C, recombinant enzyme); 0.18 mM for 4-nitrophenyl ribopyranoside (pH 7.0, 35°C, recombinant enzyme); 0.239 mM for Inosine (pH 7.0, 35°C, recombinant enzyme); 0.363 mM for guanosine (pH 7.0, 35°C, recombinant enzyme); 0.524 mM for cytidine (pH 7.0, 35°C, recombinant enzyme); 0.648 mM for adenosine (pH 7.0, 35°C, recombinant enzyme)
kcat: 0.0056 s-1 for guanosine (pH 7.0, 35°C, recombinant enzyme); 0.0154 s-1 for adenosine (pH 7.0, 35°C, recombinant enzyme); 0.043 s-1 for Inosine (pH 7.0, 35°C, recombinant enzyme); 11.6 s-1 for cytidine (pH 7.0, 35°C, recombinant enzyme); 13.9 s-1 for uridine (pH 7.0, 35°C, recombinant enzyme); 39 s-1 for 4-nitrophenyl ribopyranoside (pH 7.0, 35°C, recombinant enzyme)
Subunits: determination of the quarternary structure
pH optimum: 7 (assay at)
Temperature optimum: 35 °C (assay at)
Crystal structure: purified recombinant enzyme in complex with D-ribose, hanging drop vapour diffusion method, 10 mg/ml protein in 10 mM Tris, pH 7.0, 25 mM NaCl, and 500 mM D-ribose, is mixed with an equal volume of precipitant solution containing 24% 2-methyl-2,4-pentanediol, 0.1 M sodium acetate, pH 5.0, and 500 mM D-ribose, 20°C, 1 week, X-ray diffraction structure determination and analysis at 1.78 A resolution
Cloning: gene ybeK, expression in strain W6
Purification: recombinant enzyme from strain W6 by nickel chelate affinity chromatography and gel filtration

Kim, H.S.; Lee, J.H.; Lee, W.S.; Bang, W.G. Genes encoding ribonucleoside hydrolase 1 and 2 from Corynebacterium ammoniagenes (2006), Microbiology, 152, 1169-1177.
Organisms: Corynebacterium ammoniagenes
Substrates and products: cytidine + H2O -> cytosine + D-ribose; uridine + H2O -> uracil + D-ribose
Cloning: expression in Escherichia coli

Porcelli, M.; Concilio, L.; Peluso, I.; Marabotti, A.; Facchiano, A.; Cacciapuoti, G. Pyrimidine-specific ribonucleoside hydrolase from the archaeon Sulfolobus solfataricus - biochemical characterization and homology modeling (2008), FEBS J., 275, 1900-1914.
Organisms: Saccharolobus solfataricus
Substrates and products: cytidine + H2O -> cytosine + D-ribose; inosine + H2O -> ? (catalytic efficiency towards inosine is at least 100-fold below that for uridine); uridine + H2O -> uracil + D-ribose
Metals and ions: Ca2+ (required in maintaining the active site structure)
KM: 0.31 mM for uridine (pH 7.4, 80°C); 0.97 mM for cytidine (pH 7.4, 80°C)
kcat: 7.1 s-1 for uridine (pH 7.4, 80°C); 39.4 s-1 for cytidine (pH 7.4, 80°C)
Subunits: tetramer (4 * 33000, SDS-PAGE); tetramer (4 * 35210, calculated from sequence)
Molecular weight: 33000 Da (4 * 33000, SDS-PAGE); 35210 Da (4 * 35210, calculated from sequence); 140000 Da (gel filtration)
Temperature optimum: 100 °C
Temperature range: 60-110 °C (60°C: about 50% of maximal activity, 110°C: about 60% of maximal activity)
pI: 5.2 (calculated from sequence)
Thermal stability: 90 °C (1 h, stable); 100 °C (half-life: 37 min)
Cloning: cloned and expressed in Escherichia coli
Purification: recombinant enzyme

Iovane, E.; Giabbai, B.; Muzzolini, L.; Matafora, V.; Fornili, A.; Minici, C.; Giannese, F.; Degano, M. Structural basis for substrate specificity in group I nucleoside hydrolases (2008), Biochemistry, 47, 4418-4426.
Organisms: Escherichia coli
Substrates and products: inosine + H2O -> hypoxanthine + D-ribose (poor substrate); uridine + H2O -> uracil + D-ribose
Metals and ions: Ca2+ (the substrate binds to the Ca2+-containing active site in the catalytic cavity at the C-terminal end of the core beta-sheet)
KM: 0.12 mM for uridine (wild type enzyme, in 50 mM HEPES buffer (pH 7.3), at 37°C); 0.31 mM for uridine (mutant enzyme T223F, in 50 mM HEPES buffer (pH 7.3), at 37°C); 0.33 mM for uridine (mutant enzyme T223A, in 50 mM HEPES buffer (pH 7.3), at 37°C); 0.57 mM for uridine (mutant enzyme Q227Y, in 50 mM HEPES buffer (pH 7.3), at 37°C); 0.77 mM for uridine (mutant enzyme Q227A, in 50 mM HEPES buffer (pH 7.3), at 37°C); 1.06 mM for uridine (mutant enzyme T223Y/Q227Y, in 50 mM HEPES buffer (pH 7.3), at 37°C); 1.09 mM for uridine (mutant enzyme T223F/Q227Y, in 50 mM HEPES buffer (pH 7.3), at 37°C); 1.13 mM for uridine (mutant enzyme T223Y, in 50 mM HEPES buffer (pH 7.3), at 37°C); 1.16 mM for Inosine (mutant enzyme T223Y, in 50 mM HEPES buffer (pH 7.3), at 37°C); 1.19 mM for uridine (mutant enzyme Q227F, in 50 mM HEPES buffer (pH 7.3), at 37°C); 1.77 mM for Inosine (mutant enzyme Q227F, in 50 mM HEPES buffer (pH 7.3), at 37°C); 1.93 mM for Inosine (mutant enzyme T223Y/Q227Y, in 50 mM HEPES buffer (pH 7.3), at 37°C); 2.14 mM for Inosine (mutant enzyme Q227Y, in 50 mM HEPES buffer (pH 7.3), at 37°C); 2.34 mM for Inosine (wild type enzyme, in 50 mM HEPES buffer (pH 7.3), at 37°C); 3.29 mM for Inosine (mutant enzyme T223A, in 50 mM HEPES buffer (pH 7.3), at 37°C); 4.31 mM for Inosine (mutant enzyme Q227A, in 50 mM HEPES buffer (pH 7.3), at 37°C); 4.42 mM for Inosine (mutant enzyme T223F/Q227Y, in 50 mM HEPES buffer (pH 7.3), at 37°C); 5.3 mM for Inosine (mutant enzyme T223F, in 50 mM HEPES buffer (pH 7.3), at 37°C)
kcat: 0.035 s-1 for Inosine (mutant enzyme T223Y, in 50 mM HEPES buffer (pH 7.3), at 37°C); 0.086 s-1 for Inosine (wild type enzyme, in 50 mM HEPES buffer (pH 7.3), at 37°C); 0.109 s-1 for Inosine (mutant enzyme T223F, in 50 mM HEPES buffer (pH 7.3), at 37°C); 0.125 s-1 for Inosine (mutant enzyme Q227F, in 50 mM HEPES buffer (pH 7.3), at 37°C); 0.18 s-1 for Inosine (mutant enzyme T223A, in 50 mM HEPES buffer (pH 7.3), at 37°C); 0.182 s-1 for Inosine (mutant enzyme Q227A, in 50 mM HEPES buffer (pH 7.3), at 37°C); 0.382 s-1 for Inosine (mutant enzyme T223F/Q227Y, in 50 mM HEPES buffer (pH 7.3), at 37°C); 0.593 s-1 for Inosine (mutant enzyme Q227Y, in 50 mM HEPES buffer (pH 7.3), at 37°C); 3.62 s-1 for Inosine (mutant enzyme T223Y/Q227Y, in 50 mM HEPES buffer (pH 7.3), at 37°C); 5.4 s-1 for uridine (wild type enzyme, in 50 mM HEPES buffer (pH 7.3), at 37°C); 15.1 s-1 for uridine (mutant enzyme Q227Y, in 50 mM HEPES buffer (pH 7.3), at 37°C); 18.8 s-1 for uridine (mutant enzyme T223F, in 50 mM HEPES buffer (pH 7.3), at 37°C); 39.8 s-1 for uridine (mutant enzyme T223A, in 50 mM HEPES buffer (pH 7.3), at 37°C); 44.3 s-1 for uridine (mutant enzyme T223Y, in 50 mM HEPES buffer (pH 7.3), at 37°C); 46.9 s-1 for uridine (mutant enzyme Q227A, in 50 mM HEPES buffer (pH 7.3), at 37°C); 52.5 s-1 for uridine (mutant enzyme Q227F, in 50 mM HEPES buffer (pH 7.3), at 37°C); 59.1 s-1 for uridine (mutant enzyme T223F/Q227Y, in 50 mM HEPES buffer (pH 7.3), at 37°C); 72.9 s-1 for uridine (mutant enzyme T223Y/Q227Y, in 50 mM HEPES buffer (pH 7.3), at 37°C)
Variants: Q227A (the mutation causes an increase of kcat for uridine and inosine); Q227F (the mutation causes an increase of kcat for uridine and inosine); Q227Y (the mutation has a strong, enhancing effect on the hydrolysis of inosine, and the catalytic efficiency for the purinic substrate is increased by a factor of 7.6); T223A (the mutation does not improve significantly the catalytic efficiency of YeiK toward inosine); T223F (the mutation does not improve significantly the catalytic efficiency of YeiK toward inosine); T223F/Q227Y (the mutant shows a 2fold increase in catalytic efficiency toward inosine); T223Y (the mutation does not affect the specificity of the enzyme toward inosine or uridine); T223Y/Q227Y (the mutant displays a catalytic efficiency toward inosine that is more than 50fold increased compared to that of wild type enzyme); T227A (the mutation does not improve significantly the catalytic efficiency of YeiK toward inosine); T227F (the mutation does not improve significantly the catalytic efficiency of YeiK toward inosine)
Crystal structure: hanging drop vapour diffusion method, using 100 mM Tris (pH 8.5), 200 mM NaCl, and 24% PEG 4000
Cloning: expressed in Escherichia coli BL21(DE3) cells
Purification: Ni-NTA column chromatography and MonoQ column chromatography

Jung, B.; Floerchinger, M.; Kunz, H.H.; Traub, M.; Wartenberg, R.; Jeblick, W.; Neuhaus, H.E.; Moehlmann, T. Uridine-ribohydrolase is a key regulator in the uridine degradation pathway of Arabidopsis (2009), Plant Cell, 21, 876-891.
Organisms: Arabidopsis thaliana
Substrates and products: adenosine + H2O -> adenine + D-ribose; adenosine + H2O -> D-ribose + adenine; inosine + H2O -> hypoxanthine + D-ribose; inosine + H2O -> D-ribose + hypoxanthine; isopentenyladenine riboside + H2O -> ?; the pure recombinant protein exhibits highest hydrolase activity for uridine, followed by inosine and adenosine; uridine + H2O -> uracil + D-ribose (the pure recombinant protein exhibits highest hydrolase activity for uridine, followed by inosine and adenosine); uridine + H2O -> D-ribose + uracil
KM: kinetics; 0.4 mM for isopentenyladenine-riboside (recombinant enzyme expressed in Escherichia coli, in 50 mM Tris-HCl, pH 7.5, at 30°C); 0.7 mM for adenosine (recombinant enzyme expressed in Escherichia coli, in 50 mM Tris-HCl, pH 7.5, at 30°C); 0.8 mM for uridine (recombinant enzyme expressed in Escherichia coli, in 50 mM Tris-HCl, pH 7.5, at 30°C); 1.4 mM for Inosine (recombinant enzyme expressed in Escherichia coli); 1.4 mM for Inosine (recombinant enzyme expressed in Escherichia coli, in 50 mM Tris-HCl, pH 7.5, at 30°C); 2.1 mM for uridine (recombinant enzyme expressed in Saccharomyces cerevisiae, in 50 mM Tris-HCl, pH 7.5, at 30°C)
Specific activity: 14.5 µmol/min/mg (purified recombinant enzyme, substrate inosine)
Source tissue: guard cell; pollen; root; root tip; root vascular cell (URH1 is mainly transcribed in the vascular cells of roots); vascular cell (of roots and in root tips)
Variants: mutants expressing the Arabidopsis thaliana enzyme or the homologue from Oryza sativa exhibit resistance toward toxic fluorouridine, fluorouracil, and fluoroorotic acid. Mutants with increased and decreased nucleosidase activity are delayed in germination
Cloning: expressed in Escherichia coli and Saccharomyces cerevisiae; URH1, DNA and amino acid sequence determination and analysis, expression in Escherichia coli, functional complementation of a yeast mutant, expression in transgenic Arabidopsis thaliana mutant plants under control of the CaMV 35S promoter
Purification: Ni-NTA column chromatography

Garau, G.; Muzzolini, L.; Tornaghi, P.; Degano, M. Active site plasticity revealed from the structure of the enterobacterial N-ribohydrolase RihA bound to a competitive inhibitor (2010), BMC Struct. Biol., 10, 14.
Organisms: Escherichia coli
Natural substrates and products: a pyrimidine nucleoside + H2O -> D-ribose + a pyrimidine base
Substrates and products: catalytic cycles between the open and closed conformations of RihA, stabilization of two flexible active site regions is pivotal to establish the interactions required for substrate discrimination and catalysis, involvement of the Asp10 as general base in the mechanism, role of the conserved His82 residue in modulating product release, structure-function analysis, detailed overview
Metals and ions: Ca2+ (dependent on)
Inhibitors (-): 3,4-diaminophenyl-D-iminoribitol (competitive, the ligand can bind at the active site in two distinct orientations, binding structure, overview)
Ki: 0.085 mM for 3,4-diaminophenyl-D-iminoribitol (pH 7.4, 37°C)
Function: physiological function (possible role of CU-NHs in the breakdown of modified nucleosides derived from RNA molecules)
pH optimum: 7.4 (assay at)
Temperature optimum: 37 °C (assay at)
Crystal structure: RihA bound to inhibitor 3,4-diaminophenyl-D-iminoribitol, hanging drop vapour diffusion method, 8 mg/ml RihA in 50 mM HEPES, pH 7.2, 150 mM NaCl is mixed with a 5:1 molar excess of 3,4-diaminophenyl-D-iminoribitol, solubilized in 50 mM HEPES, pH 7.2, and incubated at 4°C for 3 hours, the protein/inhibitor complex is mixed with an equal volume of a precipitant solution containing 25% PEG 4000, 0.1 M sodium acetate, pH 5.0, X-ray diffraction structure determination and analysis at 2.1 A resolution, molecular replacement

Jung, B.; Hoffmann, C.; Moehlmann, T. Arabidopsis nucleoside hydrolases involved in intracellular and extracellular degradation of purines (2011), Plant J., 65, 703-711.
Organisms: Arabidopsis thaliana
Substrates and products: 5-methyluridine + H2O -> D-ribose + 5-methyluracil; adenosine + H2O -> adenine + D-ribose; inosine + H2O -> hypoxanthine + D-ribose; isopentenyladenine riboside + H2O -> ?; uridine + H2O -> uracil + D-ribose; xanthosine + H2O -> xanthine + D-ribose (high hydrolytic efficiency, xanthosine is a better substrate for isoform NSH1 compared to inosine and adenosine)
KM: 0.44 mM for methyluridine (isoform NSH1, pH not specified in the publication, at 30°C); 0.7 mM for adenosine (isoform NSH1, pH not specified in the publication, at 30°C); 0.8 mM for uridine (isoform NSH1, pH not specified in the publication, at 30°C); 1.4 mM for Inosine (isoform NSH1, pH not specified in the publication, at 30°C); 1.69 mM for Xanthosine (isoform NSH1, pH not specified in the publication, at 30°C)
Function: malfunction (a knockout mutant for NSH1 shows symptoms of accelerated senescence, accompanied by marked accumulation of uridine and xanthosine under conditions of prolonged darkness.); physiological function (isoform NSH1 represents the leading activity for both pyrimidine and purine nucleoside hydrolysis. Isoform NSH3 functions as an extracellular, purine-specific hydrolase that is involved in degradation of extracellular nucleosides and may participate in wound and pathogen responses. Isoform NSH2 acts during the late phase of senescence and may support inosine breakdown)
Localisation: cytosol (isoform NSH2)

Minici, C.; Cacciapuoti, G.; De Leo, E.; Porcelli, M.; Degano, M. New determinants in the catalytic mechanism of nucleoside hydrolases from the structures of two isozymes from Sulfolobus solfataricus (2012), Biochemistry, 51, 4590-4599.
Organisms: Saccharolobus solfataricus, Saccharolobus solfataricus P2
Substrates and products: inosine + H2O -> hypoxanthine + D-ribose [Saccharolobus solfataricus, Saccharolobus solfataricus P2]
Metals and ions: Na+ (likely bound to the enzyme under physiological conditions) [Saccharolobus solfataricus]
Crystal structure: crystal structure is determined at 1.6 A resolution. The enzyme is crystallized using the hanging drop vapor diffusion method by mixing an equal amount of protein and a precipitant solution, composed of 100 mM bicine (pH 9) and 1.5 M ammonium sulfate [Saccharolobus solfataricus]
Cloning: overexpressed in Escherichia coli [Saccharolobus solfataricus]

Porcelli, M.; De Leo, E.; Del Vecchio, P.; Fuccio, F.; Cacciapuoti, G. Thermal unfolding of nucleoside hydrolases from the hyperthermophilic archaeon Sulfolobus solfataricus: role of disulfide bonds (2012), Protein Pept. Lett., 19, 369-374.
Organisms: Saccharolobus solfataricus
Thermal stability: 108 °C (no thermal unfolding transition can be obtained up to 108°C)
Organic solvents: guanidine-HCl (guanidine hydrochloride-induced unfolding is reversible)

Lenz, S.A.P.; Wetmore, S.D. Structural explanation for the tunable substrate specificity of an E. coli nucleoside hydrolase insights from molecular dynamics simulations (2018), J. Comput. Aided Mol. Des., 32, 1375-1388 .
Organisms: Escherichia coli
Variants: T223Y/Q227Y (contrary to wild-type, mutant is able to process inosine)
Crystal structure: molecular dynamics simulation. Both in wild-type and mutant T223Y/Q227Y, inosine binding is facilitated by interactions of the ribose moiety with active site residues and Ca2+, and pi-interactions between residues His82 and His239 and the nucleobase. The lack of observed activity toward inosine for wild-type CU-NH is explained by no residue being correctly aligned to stabilize the departing nucleobase. A hydrogen-bonding network between hypoxanthine and a general acid Asp15 is present when the two Tyr mutations are engineered into the active site. This hydrogen-bonding network is only maintained when both Tyr mutations are present due to a pi-interaction between the residues

Fan, F.; Chen, N.; Wang, Y.; Wu, R.; Cao, Z. QM/MM and MM MD Simulations on the pyrimidine-specific nucleoside hydrolase A comprehensive understanding of enzymatic hydrolysis of uridine (2018), J. Phys. Chem. B, 122, 1121-1131 .
Organisms: Escherichia coli
Crystal structure: QM/MM simulations. The relatively stronger hydrogen-bond interactions between uridine and the active-site residues Gln227 and Tyr231 play an important role in enhancing the substrate binding and thus promoting the N-glycosidic bond cleavage, in comparison with inosine. The estimated energy barrier is 30 kcal/mol for the hydrolysis of inosine and 22 kcal/mol for uridine. The uridine binding is exothermic by about 23 kcal/mol, and inosine binding by 12 kcal/mol

Dalberto, P.; Martinelli, L.; Bachega, J.; Timmers, L.; Pinto, A.; Dadda, A.; Petersen, G.; Subtil, F.; Galina, L.; Villela, A.; Pissinate, K.; Machado, P.; Bizarro, C.; De Souza, O.; De Carvalho Filho, E.; Basso, L.; Santos, D. Thermodynamics, functional and structural characterization of inosine-uridine nucleoside hydrolase from Leishmania braziliensis (2017), RSC Adv., 7, 48861-48875 .
Organisms: Leishmania braziliensis
Substrates and products: 4-nitrophenyl beta-D-ribofuranoside + H2O -> 4-nitrophenol + D-ribose; adenosine + H2O -> adenine + D-ribose; cytidine + H2O -> cytosine + D-ribose; guanosine + H2O -> guanine + D-ribose; inosine + H2O -> D-ribose + hypoxanthine; uridine + H2O -> uracil + D-ribose
KM: 0.25 mM for 4-nitrophenyl beta-D-ribofuranoside (pH 7.5, 25°C); 0.5 mM for Inosine (pH 7.5, 25°C); 0.6 mM for adenosine (pH 7.5, 25°C); 0.7 mM for cytidine (pH 7.5, 25°C); 3.6 mM for uridine (positive homotropic cooperativity, Hill coefficient value of 2.4, pH 7.5, 25°C)
kcat: 0.039 s-1 for adenosine (pH 7.5, 25°C); 0.066 s-1 for cytidine (pH 7.5, 25°C); 5.1 s-1 for uridine (pH 7.5, 25°C); 11.2 s-1 for Inosine (pH 7.5, 25°C); 344 s-1 for 4-nitrophenyl beta-D-ribofuranoside (pH 7.5, 25°C)
kcat/KM: 0.047 mM-1 s-1 for guanosine (pH 7.5, 25°C); 0.065 mM-1 s-1 for adenosine (pH 7.5, 25°C); 0.094 mM-1 s-1 for cytidine (pH 7.5, 25°C); 22 mM-1 s-1 for Inosine (pH 7.5, 25°C); 1300 mM-1 s-1 for 4-nitrophenyl beta-D-ribofuranoside (pH 7.5, 25°C)
Subunits: tetramer (4 * 34000, SDS-PAGE, 4 * 34340, calculated from sequence)
Molecular weight: 136000 Da (gel filtration)
Crystal structure: to 1.53 A resolution, orthorhombic space group I222
Cloning: expression in Escherichia coli

Enzyme: EC 3.2.2.8: ribosylpyrimidine nucleosidase.
Class: Hydrolases > Glycosylases > Hydrolysing N-glycosyl compounds
Synonyms: More, nucleosidase, pyrimidine, N-ribosylpyrimidine nucleosidase, pyrimidine nucleosidase, N-ribosylpyrimidine ribohydrolase, nucleoside hydrolase, URH1, YeiK, pyrimidine nucleoside hydrolase, pyrimidine-specific nucleoside hydrolase, NH, YbeK, RihA, rih1, SsCU-NH, ribonucleoside hydrolase 1, CU-NH, RihB, cytidine-uridine-preferring nucleoside hydrolase, uridine-ribohydrolase 1, N-ribohydrolase, NSH1, SSO0505, cytidine-uridine nucleoside hydrolase, LBRM_18_1610
BRENDA pathways: purine metabolism; pyrimidine metabolism
KEGG pathways: Biosynthesis of secondary metabolites; Nicotinate and nicotinamide metabolism; Purine metabolism; Pyrimidine metabolism
MetaCyc pathways: NAD salvage (plants); adenine and adenosine salvage II; adenosine nucleotides degradation I; guanine and guanosine salvage II; guanosine nucleotides degradation I; guanosine nucleotides degradation II; pyrimidine ribonucleosides salvage II; pyrimidine ribonucleosides salvage III
Murray 1971, Protein: Alaska pea
Giabbai 2004b, Names used: YeiK
Giabbai 2004c, Protein: gene yeiK
Giabbai 2004c, Names used: the enzyme is a member of the nucleoside hydrolase enzyme family; pyrimidine nucleoside hydrolase; pyrimidine-specific nucleoside hydrolase; YeiK
Muzzolini 2006, Protein: rihB (P33022)
Muzzolini 2006, Names used: NH; nucleoside hydrolase; RihA; YbeK
Kim 2006, Protein: rih1 (Q53AQ5)
Kim 2006, Names used: ribonucleoside hydrolase 1; rih1
Porcelli 2008, Protein: iunH-1 (Q97ZS5)
Porcelli 2008, Names used: SsCU-NH
Iovane 2008, Protein: rihB (P33022)
Iovane 2008, Names used: CU-NH; cytidine-uridine-preferring nucleoside hydrolase; RihB; YeiK
Jung 2009, Protein: URH1 (Q9SJM7) (URH1 (Q9SJM7): ecotype Columbia)
Jung 2009, Names used: URH1 (URH1 is a member of the inosine-uridine nucleosidase protein family); uridine-ribohydrolase 1
Garau 2010, Names used: the enzyme belongs to the pyrimidine-preferring N-ribohydrolases, CU-NHs, a class of Ca2+-dependent enzymes that catalyze the hydrolytic cleavage of the N-glycosidic bond in pyrimidine nucleosides; N-ribohydrolase; RihA
Jung 2011, Protein: ecotype Columbia
Jung 2011, Names used: NSH1 (former designation URH1); nucleoside hydrolase
Minici 2012, Protein: iunH-1 (Q97ZS5) [Saccharolobus solfataricus, Saccharolobus solfataricus P2]
Minici 2012, Names used: pyrimidine-specific nucleoside hydrolase [Saccharolobus solfataricus]; SsCU-NH [Saccharolobus solfataricus]; SSO0505 [Saccharolobus solfataricus]
Porcelli 2012, Names used: pyrimidine-specific nucleoside hydrolase; SsCU-NH
Lenz 2018, Protein: rihB (P33022)
Lenz 2018, Names used: CU-NH; cytidine-uridine nucleoside hydrolase; YeiK
Fan 2018, Protein: rihB (C3T3U2)
Fan 2018, Names used: YeiK
Dalberto 2017, Protein: LBRM_18_1610 (A4H9Q9)
Dalberto 2017, Names used: LBRM_18_1610